Equation: 2 gamma-L-glutamyl-L-cysteine + NADP(+) = bis-gamma-glutamylcystine + NADPH + H(+)
Participants:
- 2 x gamma-L-glutamyl-L-cysteine [L-γ-glutamyl-L-cysteinate(1−)]: CHEBI:58173; formula C8H13N2O5S, charge -1; SMILES [NH3+][C@@H](CCC(=O)N[C@@H](CS)C(=O)[O-])C(=O)[O-]
- NADP(+) [NADP(3−)]: CHEBI:58349; formula C21H25N7O17P3, charge -3; SMILES NC(=O)c1ccc[n+]([C@@H]2O[C@H](COP(=O)([O-])OP(=O)([O-])OC[C@H]3O[C@@H](n4cnc5c(N)ncnc54)[C@H](OP(=O)([O-])[O-])[C@@H]3O)[C@@H](O)[C@H]2O)c1
- bis-gamma-glutamylcystine [bis-γ-glutamylcystinate(2−)]: CHEBI:58077; formula C16H24N4O10S2, charge -2; SMILES [NH3+]C(CCC(=O)NC(CSSCC(NC(=O)CCC([NH3+])C(=O)[O-])C(=O)[O-])C(=O)[O-])C(=O)[O-]
- NADPH [NADPH(4−)]: CHEBI:57783; formula C21H26N7O17P3, charge -4; SMILES NC(=O)C1=CN([C@@H]2O[C@H](COP(=O)([O-])OP(=O)([O-])OC[C@H]3O[C@@H](n4cnc5c(N)ncnc54)[C@H](OP(=O)([O-])[O-])[C@@H]3O)[C@@H](O)[C@H]2O)C=CC1
- H(+) [hydron]: CHEBI:15378; formula H, charge 1; SMILES [H+]
Reaction SMILES (left to right): [NH3+][C@@H](CCC(=O)N[C@@H](CS)C(=O)[O-])C(=O)[O-].[NH3+][C@@H](CCC(=O)N[C@@H](CS)C(=O)[O-])C(=O)[O-].NC(=O)C1=CC=C[N+]([C@@H]2O[C@H](COP(=O)([O-])OP(=O)([O-])OC[C@H]3O[C@@H](N4C=NC5=C4N=CN=C5N)[C@H](OP(=O)([O-])[O-])[C@@H]3O)[C@@H](O)[C@H]2O)=C1>>[NH3+]C(CCC(=O)NC(CSSCC(NC(=O)CCC([NH3+])C(=O)[O-])C(=O)[O-])C(=O)[O-])C(=O)[O-].NC(=O)C1=CN([C@@H]2O[C@H](COP(=O)([O-])OP(=O)([O-])OC[C@H]3O[C@@H](N4C=NC5=C4N=CN=C5N)[C@H](OP(=O)([O-])[O-])[C@@H]3O)[C@@H](O)[C@H]2O)C=CC1.[H+]
Status: approved, chemically balanced.

Literature: PMID:23560638, PMID:2910862, PMID:3136140

Enzyme classification: EC 1.8.1.13, bis-gamma-glutamylcystine reductase
Gene Ontology function: GO:0047135 bis-gamma-L-glutamylcystine reductase (NADPH) activity
Cross-references: MetaCyc 1.6.4.9-RXN; KEGG R02742
Rhea entry RHEA:11980.
